Pathway figure: The Hippo signaling pathway-YAP/TAZ in human endothelial cells
Paper: Role of Hippo Pathway-YAP/TAZ Signaling in Angiogenesis. Gandhi T. K. Boopathy, et al. Front Cell Dev Biol. 2019;7:49. PMC6468149, F1
Candidate Homo sapiens genes, from OCR of the figure and alias matching: MST1, SAV1, MOB1A, LATS1, MOB2, AXL, ANKRD1, AMOT, AMOTL2, AREG, ADAMTS1, THBS1
Candidate Mus musculus genes, from OCR of the figure and alias matching: Mst1, Sav1, Mob1a, Lats1, Mob2, Axl, Ankrd1, Amot, Amotl2, Areg, Adamts1, Thbs1

Caption: Schematic representation of the Hippo signaling pathway-YAP/TAZ in human endothelial cells. When the Hippo signaling pathway is active/on (Left), multiple upstream signals regulate the phosphorylation of MST1/MST2, LATS1/LATS2 kinases, and phosphorylates YAP/TAZ proteins. Phosphorylation of YAP/TAZ recruits 14-3-3 proteins that stimulate cytoplasmic retention or proteolytic degradation. When Hippo signaling pathway is inactive/off (Right), YAP/TAZ are not phosphorylated, localize to the nucleus, form a complex with transcription factor TEADs and regulate genes required for endothelial cell proliferation, migration and survival.
